MNXR194224: reaction in the MetaNetX namespace

Reaction: an N-(fatty acyl)-L-lysine (MNXM1133201) + H2O (WATER) = L-lysine (MNXM1364268) + a fatty acid (MNXM1371144)
Not balanced or not checked.

The same reaction in each source database:
- Rhea 64196: an N-(fatty acyl)-L-lysine + H2O = L-lysine + a fatty acid
